MNXR169736: reaction in the MetaNetX namespace

Reaction: a 1,2-diacyl-sn-glycero-3-phosphoethanolamine (MNXM1108118) + lipid A (MNXM162479) + H(+) (MNXM1) = a 1,2-diacyl-sn-glycerol (MNXM1108364) + lipid A 4'-(2-aminoethyl diphosphate) (MNXM728870)
Mass and charge balanced.
Compounds:
- a 1,2-diacyl-sn-glycero-3-phosphoethanolamine (MNXM1108118; chebi:64612), C7H12NO8P*2, charge 0, SMILES [*]C(=O)OC[C@H](COP(=O)([O-])OCC[NH3+])OC([*])=O
- lipid A (MNXM162479; chebi:58712), C12H18N2O15P2*4, charge -4, SMILES [*]N[C@H]1[C@H](OC[C@H]2O[C@H](OP(=O)([O-])[O-])[C@H](N[*])[C@@H](O[*])[C@@H]2O)O[C@H](CO)[C@@H](OP(=O)([O-])[O-])[C@@H]1O[*]
- H(+) (MNXM1; mnx:PROTON), H, charge 1, SMILES [H+]
- a 1,2-diacyl-sn-glycerol (MNXM1108364; chebi:17815), C5H6O5*2, charge 0, SMILES [*]C(=O)OC[C@H](CO)OC([*])=O
- lipid A 4'-(2-aminoethyl diphosphate) (MNXM728870; chebi:134350), C14H25N3O18P3*4, charge -3, SMILES [*]N[C@H]1[C@H](OC[C@H]2O[C@H](OP(=O)([O-])[O-])[C@H](N[*])[C@@H](O[*])[C@@H]2O)O[C@H](CO)[C@@H](OP(=O)([O-])OP(=O)([O-])OCC[NH3+])[C@@H]1O[*]

The same reaction in each source database:
- Rhea 51740: lipid A + a 1,2-diacyl-sn-glycero-3-phosphoethanolamine + H(+) = lipid A 4'-(2-aminoethyl diphosphate) + a 1,2-diacyl-sn-glycerol
